MNXR183648: exoribonuclease II

Reaction: a tRNA precursor with a 5' extension and a short 3' extension (MNXM6226) + nucleoside 5'-phosphate (MNXM737906) = a tRNA precursor with a 5' extension and a long 3' trailer (MNXM8463) + H2O (WATER)
Not balanced or not checked.
Compounds:
- a tRNA precursor with a 5' extension and a short 3' extension (MNXM6226; metacycM:CPD0-2352)
- nucleoside 5'-phosphate (MNXM737906; chebi:16701), C5H9O6P*2, charge 0, SMILES [*][C@@H]1[C@H](O)[C@@H](COP(=O)(O)O)O[C@H]1[*]
- a tRNA precursor with a 5' extension and a long 3' trailer (MNXM8463; metacycM:CPD0-2351)
- H2O (WATER; mnx:WATER), H2O, charge 0, SMILES [H]O[H]
EC numbers: 3.1.13.1 (exoribonuclease II)

The same reaction in each source database:
- ModelSEED rxn40757: H2O + CPD0-2351 = CPD0-2352 + Nucleoside-Monophosphates
